Organism: Salinibacter ruber (strain DSM 13855 / M31)

Sub-pathway: L-tryptophan from chorismate
Step 2 of 5: Anthranilate phosphoribosyltransferase, gene trpD (SRU_1666), UniProt Q2S1Z6, EC 2.4.2.18
  N-(5-phospho-beta-D-ribosyl)anthranilate + diphosphate = 5-phospho-alpha-D-ribose 1-diphosphate + anthranilate [RHEA:11768]
  Cofactors: Mg(2+)
  Evidence for the pathway: by sequence model
Step 3 of 5: N-(5'-phosphoribosyl)anthranilate isomerase, gene trpF (SRU_1668), UniProt Q2S1Z4, EC 5.3.1.24
  N-(5-phospho-beta-D-ribosyl)anthranilate = 1-(2-carboxyphenylamino)-1-deoxy-D-ribulose 5-phosphate [RHEA:21540]
  Evidence for the pathway: by sequence model
Step 4 of 5: Indole-3-glycerol phosphate synthase, gene trpC (SRU_1667), UniProt Q2S1Z5, EC 4.1.1.48
  1-(2-carboxyphenylamino)-1-deoxy-D-ribulose 5-phosphate + H(+) = (1S,2R)-1-C-(indol-3-yl)glycerol 3-phosphate + CO2 + H2O [RHEA:23476]
  Evidence for the pathway: by sequence model
Step 5 of 5: Tryptophan synthase alpha chain, gene trpA (SRU_1670), UniProt Q2S1Z2, EC 4.2.1.20
  (1S,2R)-1-C-(indol-3-yl)glycerol 3-phosphate + L-serine = D-glyceraldehyde 3-phosphate + L-tryptophan + H2O [RHEA:10532]
  Function: The alpha subunit is responsible for the aldol cleavage of indoleglycerol phosphate to indole and glyceraldehyde 3-phosphate.
  Evidence for the pathway: by sequence model

Pathway: L-tryptophan biosynthesis (amino-acid biosynthesis) in Salinibacter ruber (strain DSM 13855 / M31).
